Organism: Rhodopseudomonas palustris (strain HaA2)

Sub-pathway: menaquinol from 1,4-dihydroxy-2-naphthoate
Step 2 of 2: Ubiquinone/menaquinone biosynthesis C-methyltransferase UbiE, gene ubiE (RPB_0620), UniProt Q2J2H9, EC 2.1.1.163, 2.1.1.201
  a 2-demethylmenaquinol + S-adenosyl-L-methionine = a menaquinol + S-adenosyl-L-homocysteine + H(+) [RHEA:42640]
  a 2-methoxy-6-(all-trans-polyprenyl)benzene-1,4-diol + S-adenosyl-L-methionine = a 5-methoxy-2-methyl-3-(all-trans-polyprenyl)benzene-1,4-diol + S-adenosyl-L-homocysteine + H(+) [RHEA:28286]
  Evidence for the pathway: by sequence model

Pathway: menaquinone biosynthesis (quinol/quinone metabolism) in Rhodopseudomonas palustris (strain HaA2).
